adeninyl adenosylcobamide biosynthesis from adenosylcobinamide-GDP (MetaCyc pathway; reactions matched in BKMS-react)

- nicotinate-nucleotide-dimethylbenzimidazole phosphoribosyltransferase (EC 2.4.2.21) [Escherichia coli K-12 cobT]: nicotinic acid mononucleotide + adenine = 7-alpha-D-ribofuranosyladenine 5'-phosphate + nicotinate
   note: natural substrates, nucleotide
   ids: MetaCyc RXN-19295; BRENDA BS323222
- adenosylcobinamide-GDP ribazoletransferase (EC 2.7.8.26) [Escherichia coli K-12 cobS]: adenosylcobinamide-GDP + adenine ribotide phosphate = Coalpha-[alpha-(adenin-9-yl)]-Cobeta-adenosylcobamide 5'-phosphate + GMP + H+
   note: natural substrates
   ids: MetaCyc RXN-19308
- adenosylcobalamin/alpha-ribazole phosphatase (EC 3.1.3.73) [Escherichia coli K-12 cobC]: Coalpha-[alpha-(adenin-9-yl)]-Cobeta-adenosylcobamide 5'-phosphate + H2O = Coalpha-[alpha-(adenin-7-yl)]-Cobeta-adenosylcobamide + phosphate
   note: natural substrates
   ids: MetaCyc RXN-19310
Gene names in square brackets are Swiss-Prot proteins with that EC number.